Compound: Formylmethanofuran
KEGG compound C01001

[Properties]
Formula: C35H44N4O16
Exact mass: 776.2752
Mol weight: 776.74

[Reactions]
Formylmethanofuran + 2 Oxidized ferredoxin + H2O <=> Methanofuran + 2 Reduced ferredoxin + CO2 + 2 H+ (R03015, EC 1.2.7.12)
Formylmethanofuran + 5,6,7,8-Tetrahydromethanopterin <=> Methanofuran + 5-Formyl-5,6,7,8-tetrahydromethanopterin (R03390, EC 2.3.1.101)
Formylmethanofuran + H2O <=> Formate + Methanofuran (R08060, EC 1.2.7.12)

[Pathways]
Methane metabolism (map00680)
Metabolic pathways (map01100)
Microbial metabolism in diverse environments (map01120)
Carbon metabolism (map01200)

[Modules]
Methanogenesis, CO2 => methane (M00567)

[Cross-references]
CAS: 94483-60-0
PubChem: 4247
NIKKAJI: J634.979J
